Probable mechanism of melatonin-mediated heat-induced leaf senescence resulting in coordination with ABA and GA biosynthesis and signaling pathway
Melatonin Pretreatment Confers Heat Tolerance and Repression of Heat-Induced Senescence in Tomato Through the Modulation of ABA- and GA-Mediated Pathways. Mohammad Shah Jahan, et al. Front Plant Sci. 2021;12:650955. PMC8027311, F8

A probable mechanism of melatonin-mediated heat-induced leaf senescence resulting in coordination with ABA and GA biosynthesis and signaling pathway. The arrow denotes increases and bar denotes decreases.

Automatic matches of the figure's words to Homo sapiens gene names (unchecked): ASMT, TAF1
